Relations of Homo sapiens MACROD1 in Comparative Toxicogenomics Database, through Pathway Commons
Gene-to-gene relations here were derived automatically, often by joining two papers through a shared chemical. They need not mean that one gene acts on the other.

MACROD1 controls expression of CYP1A1 [PMID 25975270].
MACROD1 has its expression controlled by NOG [PMID 27188386].
MACROD1 has its state changed by OGA.
MACROD1 is affected by Aflatoxin B2 alpha [PMID 30157460]; N-Nitrosopyrrolidine [PMID 32234424]; acrylamide [PMID 32763439]; aflatoxin B1 [PMID 19770486, 20106945, 27153756, 30157460, 33354967]; all-trans-retinoic acid [PMID 23724009, 33167477]; aristolochic acid A [PMID 33212167]; benzo[a]pyrene [PMID 19770486, 20106945, 21632981, 22610609, 30157460, 32234424]; benzo[a]pyrene diol epoxide I [PMID 19150397, 20382639]; benzo[e]pyrene [PMID 30157460]; bisphenol A [PMID 31601247, 37567409]; carbamazepine [PMID 25979313]; cisplatin [PMID 25270620, 27392435, 27594783]; cyclosporin A [PMID 22147139, 27989131]; dorsomorphin [PMID 27188386]; enzyme inhibitor [PMID 23301498]; ivermectin [PMID 32959892]; methapyrilene [PMID 30157460]; nickel atom [PMID 25583101]; ozone [PMID 35835166]; paracetamol [PMID 22230336]; perfluorooctanoic acid [PMID 26879310]; phenylmercury acetate [PMID 26272509, 27188386]; quercetin [PMID 21632981]; sunitinib [PMID 31533062]; tunicamycin [PMID 29453283].
MACROD1 is affected by valproic acid [PMID 17963808, 25979313].